UMP biosynthesis via de novo pathway in Xanthomonas campestris pv. campestris (strain B100)

Class: Pyrimidine metabolism

Sub-pathway: (S)-dihydroorotate from bicarbonate
Step 2 of 3: Aspartate carbamoyltransferase catalytic subunit, gene pyrB (xcc-b100_1415), UniProt B0RQN0, EC 2.1.3.2
  carbamoyl phosphate + L-aspartate = N-carbamoyl-L-aspartate + phosphate + H(+) [RHEA:20013]
  Function: Catalyzes the condensation of carbamoyl phosphate and aspartate to form carbamoyl aspartate and inorganic phosphate, the committed step in the de novo pyrimidine nucleotide biosynthesis pathway.
  Evidence for the pathway: by sequence model

Sub-pathway: orotate from (S)-dihydroorotate (quinone route)
Step 1 of 1: Dihydroorotate dehydrogenase (quinone), gene pyrD (xcc-b100_2477), UniProt B0RTS3, EC 1.3.5.2
  (S)-dihydroorotate + a quinone = orotate + a quinol [RHEA:30187]
  Cofactors: FMN
  Location: Cell membrane; Peripheral membrane protein
  Evidence for the pathway: by sequence model

Sub-pathway: UMP from orotate
Step 1 of 2: Orotate phosphoribosyltransferase, gene pyrE (xcc-b100_4031), UniProt B0RXL2, EC 2.4.2.10
  orotidine 5'-phosphate + diphosphate = orotate + 5-phospho-alpha-D-ribose 1-diphosphate [RHEA:10380]
  Cofactors: Mg(2+)
  Evidence for the pathway: by sequence model
Step 2 of 2: Orotidine 5'-phosphate decarboxylase, gene pyrF (xcc-b100_4346), UniProt B0RZ30, EC 4.1.1.23
  orotidine 5'-phosphate + H(+) = UMP + CO2 [RHEA:11596]
  Evidence for the pathway: by sequence model
